RGP1 (Homo sapiens): relations recorded in Comparative Toxicogenomics Database

RGP1 is affected by N(alpha)-methyl-L-tryptophan [PMID 31054353]; N,N,N',N'-tetrakis(2-pyridylmethyl)ethylenediamine [PMID 12756304]; aflatoxin B1 [PMID 27153756]; all-trans-retinoic acid [PMID 23724009]; dicrotophos [PMID 28302478]; doxorubicin [PMID 29803840]; paracetamol [PMID 26690555]; sunitinib [PMID 31533062]; valproic acid [PMID 29154799]; zinc sulfate [PMID 12756304].